Automatic matches of the figure's words to Homo sapiens gene names (unchecked): MSC, RUNX2, NFATC1, FADD
Automatic matches of the figure's words to Mus musculus gene names (unchecked): Msc, Runx2, Nfatc1, Fadd

Caption: Interaction of exercise and RANKL/RANK/OPG biomolecular pathway.
Paper: Alterations in bone fracture healing associated with TNFRSF signaling pathways. Yanzhao Dong, et al. Front Pharmacol. 2022;13:905535. PMC9621617, F4
Pathway figure: Alterations in bone fracture healing associated with TNFRSF signaling pathways
